The SACK method for the expansion of tissue stem cells
Culture Environment-Induced Pluripotency of SACK-Expanded Tissue Stem Cells. Jean-François Paré, et al. J Biomed Biotechnol. 2011;2011:312457. PMC3237016, F1

The SACK method for the expansion of tissue stem cells. (a) In vivo, tissue stem cells divide with asymmetric cell kinetics to produce progeny that eventually undergo a terminal cell cycle arrest and differentiate. Asymmetric cell kinetics maintains an equilibrium between renewal of differentiated tissue cells and preservation of constant tissue stem cell number. When tissue stem cells are cultured ex vivo, asymmetric cell kinetics results in their dilution and loss as a consequence of the accumulation of their differentiating progeny cells. The SACK method shifts tissue stem cells to symmetric cell kinetics that reversibly promotes their exponential expansion. Green circles, tissue stem cells; yellow circles, transient-amplifying lineage-committed cells; red circles, terminally arrested differentiated cells. (b) The guanine ribonucleotide biosynthesis pathway that controls tissue stem cells' self-renewal pattern. The rate-limiting step for cellular guanine ribonucleotide biosynthesis is the formation of xanthosine-5′-monophosphate (XMP) from inosine-5′-monophosphate (IMP), the reaction catalyzed by inosine-5′-monophosphate dehydrogenase II (IMPDH II). The asymmetric cell kinetics of tissue stem cells requires downregulation of IMPDH II expression by the tumor suppressor protein p53. Supplementation with exogenous guanine ribonucleotide precursors, like xanthosine, which expands guanine ribonucleotide pools, converts tissue stem cells to symmetric cell kinetics despite normal p53 expression. Cells expressing a xanthine phosphoribosyl transferase (XPRT) transgene can use the highly membrane-permeable precursor xanthine to achieve symmetric cell kinetics. GMP, guanosine monophosphate; NsK, nucleoside kinase; PNP, purine nucleoside phosphorylase; XO, xanthine oxidase.
